Curated chemical-gene interactions, Comparative Toxicogenomics Database
Organism: organism not stated

Interactions in context:
- [the compound co-treated with dihydrolipoic acid] results in decreased activity of SOD1 protein (PMID 23665930)
- [the compound co-treated with dihydrolipoic acid] results in increased carbamoylation of SOD1 protein (PMID 23665930)
- the compound promotes the reaction [[XDH protein results in increased reduction of Nitric Oxide] which results in increased chemical synthesis of Nitrous Oxide] (PMID 19301825)

Compound: 9,10-phenanthrenequinone (MeSH C005399)
